MNXR206903: reaction in the MetaNetX namespace

Reaction: Sm (D18:1/17:0), Sphingomyelin [side 1] + H(+) [side 2] + ADP [side 2] + phosphate [side 2] = Sm (D18:1/17:0), Sphingomyelin [side 2] + ATP [side 2] + H2O [side 2]
Mass and charge balanced. Transport between compartments.
Compounds:
- Sm (D18:1/17:0), Sphingomyelin (MNXM1560750; vmhM:sphmyln18117_hs), C40H82N2O6P, charge 1, SMILES CCCCCCCCCCCCCC=CC(O)C(COP(=O)(O)OCC[N+](C)(C)C)N=C(O)CCCCCCCCCCCCCCCC
- H(+) (MNXM1; mnx:PROTON), H, charge 1, SMILES [H+]
- ADP (MNXM40333; chebi:456216), C10H12N5O10P2, charge -3, SMILES NC1=NC=NC2=C1N=CN2[C@@H]1O[C@H](COP(=O)([O-])OP(=O)([O-])[O-])[C@@H](O)[C@H]1O
- phosphate (MNXM9; chebi:43474), HO4P, charge -2, SMILES [H]OP(=O)([O-])[O-]
- ATP (MNXM3; chebi:30616), C10H12N5O13P3, charge -4, SMILES NC1=NC=NC2=C1N=CN2[C@@H]1O[C@H](COP(=O)([O-])OP(=O)([O-])OP(=O)([O-])[O-])[C@@H](O)[C@H]1O
- H2O (WATER; mnx:WATER), H2O, charge 0, SMILES [H]O[H]

The same reaction in each source database:
- VMH SPHMYLN18117_hs_ATPt: Water [cytosol] + ATP [cytosol] + Sm (D18:1/17:0), Sphingomyelin [cytosol] => h [cytosol] + ADP [cytosol] + hydrogenphosphate [cytosol] + Sm (D18:1/17:0), Sphingomyelin [extracellular]
